Text mining of the figure suggests these Homo sapiens genes: GLA, CIT, NHS

Caption: Synthesis of control G5-Ctrl and CXCR4-targeted G4-X4 dendrimers. (A) Selective modification of POL3026 with succinic anhydride. (B) Synthetic pathway leading to formation of control G5-Ctrl and CXCR4-targeted G5-X4 dendrimers.
Paper: An Evaluation of CXCR4 Targeting with PAMAM Dendrimer Conjugates for Oncologic Applications. Wojciech G. Lesniak, et al. Pharmaceutics. 2022 Mar;14(3):655. PMC8953329, F1
Pathway figure: An Evaluation of CXCR4 Targeting with PAMAM Dendrimer Conjugates for Oncologic Applications
